The Calmodulin Calcium Binding Protein (Calmodulin) Family (TC 8.A.82)
============================================================

Transporter Classification Database family. Class 8: Accessory Factors Involved in Transport; subclass 8.A: Auxiliary transport proteins. Superfamily: Calmodulin/Calcineurin/KChIP (CaCa) Superfamily.

The calmodulin superfamily is a diverse group of calcium sensors and calcium signal modulators. Most members have 2 active canonical EF hands. Ca2+ binding induces a conformational change in the EF-hand motif, leading to the activation or inactivation of target proteins. EF-hands tend to occur in pairs or higher copy numbers. Some such proteins are found elsewhere in TCDB (e.g., under 1.I.1.1.1, Cell division protein 31 (P06704) and under TC# 3.A.5.9.1, Programmed cell death protein 6 (O75340) are calmodulin homologues with 161 and 191 aas, respectively, and the usual two EF hand domains. EF hand domains are found in many protein such as the mitochondrial carrier family members with TC#s 2.A.29.1, 5 and 8, the Kv channel interacting protein 4,KChIP4, with TC# 5.B.1.1.7, the mitochondrial MICU1 protein of 467 aas and 1 TMS with TC# 8.A.44.1.1, and the mitochondrial LETM1 protein with TC# 2.A.97.1.3 (P91927).

Calmodulin regulates the family of voltage-gated CaV1-2 channels which comprises a prominent prototype for ion channel regulation with powerful Ca2+-sensing capabilities. It is mechanistically well defined and rich in biological implications (Ben-Johny and Yue 2014). Calmodulin also regulates TRPV5 which mediates Ca2+ influx into cells (Na and Peng 2014) as well as various other channels, including several voltage-gated calcium channels (VGCCs), transient receptor potential channels (TRPCs), NMDA receptors, calcium channels dependent on cyclic nucleotides and those located in the endoplasmic reticulum such as ryanodine receptors and all isoforms of IP3-dependent receptors (Rebas et al. 2012). Calmodulin binds to the STAS domain of SLC26A5 prestin with a calcium-dependent, one-lobe, binding mode (Costanzi et al. 2021). Calmodulins also regulate various aquaporins, including Aqp0, 1, 4, 8 and 9 (TC# 1.A.8) (Glas et al. 2025).

New insights regarding four types of tetrameric channels with 6TMS architectures, Eag1, SK2/SK4, TRPV5/TRPV6 and KCNQ1-5, and their regulation by CaM are described structurally (Núñez et al. 2020). Different CaM regions, the N-lobe, C-lobe and EF3/EF4-linker, play prominent signaling roles in different complexes, emerging the realization of crucial non-canonical interactions between CaM and its targets that are only evidenced in the full-channel structure. Different mechanisms to control gating are used, including direct and indirect mechanical actuation over the pore, allosteric control, indirect effect through lipid binding, as well as direct plugging of the pore. Although each CaM lobe engages through apparently similar alpha-helices, they do so using different docking strategies (Núñez et al. 2020).